MNXR129563: omega-amidase

Reaction: 2-methylbutanedioic acid (MNXM1368689) + hydroxylamine (MNXM730229) = Succinylhydroxamate (MNXM163583) + methanol (MNXM729799)
Not balanced or not checked.
Compounds:
- 2-methylbutanedioic acid (MNXM1368689; chebi:91315), C5H8O4, charge 0, SMILES CC(CC(=O)O)C(=O)O
- hydroxylamine (MNXM730229; chebi:15429), H3NO, charge 0, SMILES [H]ON([H])[H]
- Succinylhydroxamate (MNXM163583; sabiorkM:25066)
- methanol (MNXM729799; chebi:17790), CH4O, charge 0, SMILES [H]OC([H])([H])[H]
EC numbers: 3.5.1.3 (omega-amidase)

The same reaction in each source database:
- SABIO-RK 10256: Hydroxylamine + Methylsuccinate = Methanol + Succinylhydroxamate
